Organism: Homo sapiens
Source: CORUM
Cell line: HEK293T cells
Purification: tandem affinity purification
Reference: PMID 28172980

Subunits (3):
- PDE6D (phosphodiesterase 6D): Retinal rod rhodopsin-sensitive cGMP 3',5'-cyclic phosphodiesterase subunit delta
- INPP5E (inositol polyphosphate-5-phosphatase E): Phosphatidylinositol polyphosphate 5-phosphatase type IV
- RPGR (retinitis pigmentosa GTPase regulator): X-linked retinitis pigmentosa GTPase regulator

Complex: INPP5E-PDE6D-RPGR complex
Functions: intracellular protein transport; cilium organization; protein localization to cilium
Drugs: Dipyridamole is a PDE6 photoreceptor inhibitor (PMID: 2555675).
